MNXR186593: reaction in the MetaNetX namespace

Reaction: GMP + diphosphate + H(+) + a polycistronic tRNA precursor = GTP + Pre-tRNA-5-prime-half-molecules + Pre-tRNA-3-prime-half-molecules + H2O
Mass and charge balanced.
Compounds:
- GMP (MNXM1101285; chebi:58115), C10H12N5O8P, charge -2, SMILES NC1=NC2=C(N=CN2[C@@H]2O[C@H](COP(=O)([O-])[O-])[C@@H](O)[C@H]2O)C(=O)N1
- diphosphate (MNXM11; chebi:33019), HO7P2, charge -3, SMILES [H]OP(=O)([O-])OP(=O)([O-])[O-]
- H(+) (MNXM1; mnx:PROTON), H, charge 1, SMILES [H+]
- a polycistronic tRNA precursor (MNXM8462; metacycM:CPD0-2350), C10H14O16P3*4, charge -3, SMILES [*]OP(=O)([O-])OC[C@H]1O[C@@H]([*])[C@H](O)[C@@H]1OP(=O)([O-])OC[C@H]1O[C@@H]([*])[C@H](O)[C@@H]1OP(=O)([O-])O[*]
- GTP (MNXM1103553; chebi:37565), C10H12N5O14P3, charge -4, SMILES NC1=NC2=C(N=CN2[C@@H]2O[C@H](COP(=O)([O-])OP(=O)([O-])OP(=O)([O-])[O-])[C@@H](O)[C@H]2O)C(=O)N1
- Pre-tRNA-5-prime-half-molecules (MNXM727722; seedM:cpd27912), C5H6O9P2*2, charge -2, SMILES [*]OP(=O)([O-])OC[C@H]1O[C@@H]([*])[C@@H]2OP(=O)([O-])O[C@@H]21
- Pre-tRNA-3-prime-half-molecules (MNXM729273; seedM:cpd27911), C5H8O7P*2, charge -1, SMILES [*]OP(=O)([O-])O[C@H]1[C@@H](O)[C@H]([*])O[C@@H]1CO
- H2O (WATER; mnx:WATER), H2O, charge 0, SMILES [H]O[H]

The same reaction in each source database:
- ModelSEED rxn45940: H2O + GTP + Pre-tRNA-3-prime-half-molecules + Pre-tRNA-5-prime-half-molecules = PPi + 2 H+ + GMP + CPD0-2350
